Organism: Pseudomonas aeruginosa PAO1
Source: PAMDB

## Proteins
2-methylcitrate synthase (prpC, PA0795); 2-methylcitrate dehydratase (prpD, PA0792); Methylisocitrate lyase (prpB, PA0796)

## Metabolites
(2R,3S)-2-methylisocitrate; succinate; pyruvate; cis-2-methylaconitate; H2O; oxaloacetate; H+; (2S,3S)-2-methylcitrate; ATP; propanoate; coenzyme+A; propanoyl-CoA; diphosphate; AMP

Pathway: 2-methylcitrate cycle I (PWY0-42)